Organism: Pseudomonas aeruginosa PAO1
Location: Cytoplasmic Membrane
General function: metabolic process
Specific function: oxidoreductase activity

## Gene Ontology
Function: oxidoreductase activity
Process: metabolic process

Protein: probable short chain dehydrogenase (PA5031)